neomycin biosynthetic gene cluster from Streptomyces fradiae (MIBiG BGC0000711)

Organism: Streptomyces fradiae (NCBI taxon 1906)
Biosynthetic class: saccharide
Locus: AJ843080.1
Annotation: completeness unknown, quality questionable.

Compounds
- neomycin: C23H46N6O13, 614.3123 Da; SMILES C1[C@H]([C@@H]([C@H]([C@@H]([C@H]1N)O[C@@H]2[C@@H]([C@H]([C@@H]([C@H](O2)CN)O)O)N)O[C@H]3[C@@H]([C@@H]([C@H](O3)CO)O[C@@H]4[C@@H]([C@H]([C@@H]([C@@H](O4)CN)O)O)N)O)O)N; bioactivity: antibacterial; database ids pubchem:8378

Genes, in cluster order
- CAH58684.1: putative neomycin phosphotransferase. predicted role: other; domains APH
- CAH58685.1: hypothetical protein
- CAH58686.1: hypothetical protein
- CAH58687.1: hypothetical protein
- CAH58688.1: putative alcohol dehydrogenase. predicted role: biosynthetic; domains ADSI-DH, ADH_N, ADH_zinc_N
- CAH58689.1: L-glutamine:2-deoxy-scyllo-inosose aminotransferase. predicted role: biosynthetic; domains DegT_DnrJ_EryC1
- CAH58690.1: putative 2-deoxy-scyllo-inosose synthase. predicted role: biosynthetic; domains DOIS, DHQ_synthase
- CAH58691.1: putative glycosyltransferase. predicted role: biosynthetic, additional; domains Glycos_transf_1
- CAH58692.1: putative exporter. predicted role: transport
- CAH58693.1: putative exporter. predicted role: transport
- CAH58694.1: putative sugar dehydrogenase
- CAH58695.1: putative Fe-S oxidoreductase
- CAH58696.1: putative phosphomutase. predicted role: biosynthetic, additional
- CAH58697.1: hypothetical protein
- CAH58698.1: hypothetical protein
- CAH58699.1: hypothetical protein. predicted role: biosynthetic, additional; domains PIG-L
- CAH58700.1: putative ribosyltransferase. predicted role: biosynthetic, additional; domains NeoL
- CAH58701.1: putative aminomutase. predicted role: biosynthetic, additional; domain order Aminotran_3
- CAH58702.1: hypothetical protein
- CAH58703.1: putative aminoglycoside N-acetyltransferase. predicted role: resistance
- CAH58704.1: putative LuxR regulator. predicted role: regulatory

References: PMID 15827636